Putative GTP cyclohydrolase 1 type 2 (ybgI, b0710, UniProt P0AFP6)

Organism: Escherichia coli K-12 MG1655
General function: 7,8-dihydroneopterin 3'-triphosphate biosynthetic process
Specific function: Converts GTP to dihydroneopterin triphosphate.

Gene Ontology:
Function: 7,8-dihydroneopterin 3'-triphosphate biosynthetic process; cytoplasm; GTP binding; GTP cyclohydrolase I activity; metal ion binding